Pathway: L-tryptophan biosynthesis
Organism: Pseudomonas syringae pv. syringae (strain B728a)

Class: Amino-acid biosynthesis

Sub-pathway: L-tryptophan from chorismate
Step 2 of 5: Anthranilate phosphoribosyltransferase, gene trpD (Psyr_4580), UniProt Q4ZML2, EC 2.4.2.18
  N-(5-phospho-beta-D-ribosyl)anthranilate + diphosphate = 5-phospho-alpha-D-ribose 1-diphosphate + anthranilate [RHEA:11768]
  Cofactors: Mg(2+)
  Evidence for the pathway: by sequence model
Step 3 of 5: N-(5'-phosphoribosyl)anthranilate isomerase, gene trpF (Psyr_1663), UniProt Q4ZVW1, EC 5.3.1.24
  N-(5-phospho-beta-D-ribosyl)anthranilate = 1-(2-carboxyphenylamino)-1-deoxy-D-ribulose 5-phosphate [RHEA:21540]
  Evidence for the pathway: by sequence model
Step 5 of 5: Tryptophan synthase alpha chain, gene trpA (Psyr_0033), UniProt Q500R5, EC 4.2.1.20
  (1S,2R)-1-C-(indol-3-yl)glycerol 3-phosphate + L-serine = D-glyceraldehyde 3-phosphate + L-tryptophan + H2O [RHEA:10532]
  Function: The alpha subunit is responsible for the aldol cleavage of indoleglycerol phosphate to indole and glyceraldehyde 3-phosphate.
  Evidence for the pathway: by sequence model
Step 5 of 5: Tryptophan synthase beta chain, gene trpB (Psyr_0034), UniProt Q500R4, EC 4.2.1.20
  (1S,2R)-1-C-(indol-3-yl)glycerol 3-phosphate + L-serine = D-glyceraldehyde 3-phosphate + L-tryptophan + H2O [RHEA:10532]
  Cofactors: pyridoxal 5'-phosphate
  Evidence for the pathway: by sequence model
